biotin biosynthesis from 8-amino-7-oxononanoate I

Organism: Saccharomyces cerevisiae S288C
Source: YeastCyc 27.5

Identifier: PWY0-1507
Synonyms: biotin biosynthesis from 7-keto-8-aminopelargonate
Pathway class: Biotin Biosynthesis
Linked pathways: 8-amino-7-oxononanoate -> 8-amino-7-oxononanoate [out] => 8-amino-7-oxononanoate [in]
Evidence: experimental
References: PMID 10333520

Summary:
General Background

Biotin is a water soluble, heterocyclic cofactor for a small number of enzymes that facilitate the transfer of CO2 during carboxylation, decarboxylation, and transcarboxylation reactions involved in fatty acid and carbohydrate metabolism [PMID 11706201, 15012185]. The biotin-requiring enzymes identified so far (including acetyl-CoA carboxylase complex, methylcrotonyl-CoA carboxylase, propionyl-CoA carboxylase, and pyruvate carboxylase) play essential roles in cell metabolism [PMID 8676868]. Biotin may also have functions in metabolism other than its mere catalytic role as an enzyme cofactor. It has been shown that biotin also carries out non-catalytic functions in the expression of methylcrotonyl-CoA carboxylase in Arabidopsis biotin-auxotroph mutants, by modulating and regulating gene expression [PMID 12644697]. 

Biotin biosynthesis is found in plants, bacteria, and certain fungi. Although animals and most fungi cannot synthesize their own biotin, a daily intake is required for normal growth and development [PMID 11322938]. The biotin biosynthetic pathway has been explored in detail in bacteria. Sequencing analysis and some experimental evidence suggests that the steps in bacterial biotin synthesis are conserved in plants [PMID 11322938].

About This Pathway

Saccharomyces cerevisiae is not able to synthesize biotin de novo from basic precursors. However, it has the ability to synthesize biotin from 8-amino-7-oxononanoate, which it can import from the environmet by the transporter encoded by the BIO5 gene [PMID 10333520].

The first step in this part of the pathway involves the unusual use of the common methyl-group donor S-adenosyl-L-methionine as an amino-group donor, a reaction catalyzed by the BIO3-encoded 7,8-diamino-pelargonic acid aminotransferase. This product of this reaction, 7,8-diaminopelargonate, is the target of a unique carboxylase, the BIO4-encoded dethiobiotin synthetase. This enzye catalyzes the first ring closure by a carboxylation reaction that does not require biotin as a prosthetic group, forming dethiobiotin [PMID 4921568].

The ultimate step in the pathway is catalyzed by biotin synthase, encoded by BIO2. This enzyme inserts a sulfur atom between C6 and C9 of dethiobiotin in a S-adenosyl-L-methionine-dependent reaction. It has not been possible to reconstitute a catalytic reaction of this enzyme in vitro, and there is some uncertainty regarding the reaction mechanism, cofactor requirements, and the source of the sulfur atom [PMID 15850974]. However, recent experiments have suggested that a a [2Fe-2S] iron-sulfur cluster of the enzyme is the source of the sulfur atom. Consistent with its proposed role as the sulfur donor, degradation of the [2Fe-2S] cluster [PMID 14967042] as well as exchange of sulfur atoms between the [2Fe-2S] and [4Fe-4S] clusters [PMID 16533066] is observed during turnover of the enzyme.

Reaction steps:
1. S-adenosyl-L-methionine + 8-amino-7-oxononanoate <=> S-adenosyl-4-methylthio-2-oxobutanoate + 7,8-diaminopelargonate (EC 2.6.1.62; DAPASYN-RXN)
   enzyme: 7,8-diamino-pelargonic acid aminotransferase, encoded by BIO3 (YNR058W)
2. CO2 + 7,8-diaminopelargonate + ATP => 3 H+ + dethiobiotin + phosphate + ADP (EC 6.3.3.3; DETHIOBIOTIN-SYN-RXN)
   enzyme: dethiobiotin synthetase, encoded by BIO4 (YNR057C)
3. S-adenosyl-L-methionine + a sulfurated [sulfur carrier] + dethiobiotin + 2 reduced [2Fe-2S] ferredoxin + H+ => an unsulfurated [sulfur carrier] + 9-mercaptodethiobiotin + 5'-deoxyadenosine + L-methionine + 2 oxidized [2Fe-2S] ferredoxin (RXN-17472)
   part of the overall reaction 2 S-adenosyl-L-methionine + a sulfurated [sulfur carrier] + dethiobiotin + 2 reduced [2Fe-2S] ferredoxin => an unsulfurated [sulfur carrier] + biotin + 2 5'-deoxyadenosine + 2 L-methionine + 2 oxidized [2Fe-2S] ferredoxin
   enzyme: biotin synthase, encoded by BIO2 (YGR286C)
4. S-adenosyl-L-methionine + 9-mercaptodethiobiotin => biotin + 5'-deoxyadenosine + L-methionine + H+ (RXN-17473)
   part of the overall reaction 2 S-adenosyl-L-methionine + a sulfurated [sulfur carrier] + dethiobiotin + 2 reduced [2Fe-2S] ferredoxin => an unsulfurated [sulfur carrier] + biotin + 2 5'-deoxyadenosine + 2 L-methionine + 2 oxidized [2Fe-2S] ferredoxin
   enzyme: biotin synthase, encoded by BIO2 (YGR286C)

Genes (3): BIO3, BIO4, BIO2
